Caption: Insulin signaling promotes the maintenance of skeletal muscle mass and might be repressed by lipid metabolic intermediates, such as diacylglycerol, ceramides, and intermediates of incomplete fatty acid oxidation. The skeletal muscle, adipose tissue, and liver are the major insulin-sensitive tissues/organs. In the fed state and under normal conditions, insulin activates mTORC1 and suppresses the translocation of FoxO from the cytoplasm to the nucleus through the IRS-PI3K-AKT pathway in the skeletal muscle, contributing to the maintenance of skeletal muscle mass. The insulin signal may also be inhibited by lipid intermediates, although the causal relation between increased lipid content in the skeletal muscle and insulin resistance is still under debate. AKT, serine/threonine kinase 1; FoxO, Forkhead box O; IRS, insulin receptor substrate; mTORC1, mammalian target of rapamycin complex 1; p, phosphorylated; PI3K, phosphatidylinositol 3-kinase.
Paper: Impacts of Selected Dietary Nutrient Intakes on Skeletal Muscle Insulin Sensitivity and Applications to Early Prevention of Type 2 Diabetes. Xin Zhang, et al. Adv Nutr. 2021 Jul;12(4):1305-1316. PMC8321846, F1
Pathway figure: Impacts of Selected Dietary Nutrient Intakes on Skeletal Muscle Insulin Sensitivity and Applications to Early Prevention of Type 2 Diabetes
